Pathway figure: Aberrant elevation of GDF8 impairs granulosa cell glucose metabolism via upregulating SERPINE1 expression in patients with PCOS
Paper: Aberrant elevation of GDF8 impairs granulosa cell glucose metabolism via upregulating SERPINE1 expression in patients with PCOS. Long Bai, et al. Mol Ther Nucleic Acids. 2021 Mar 5;23:294-309. PMC7779537, Figure 8
Candidate Homo sapiens genes, from OCR of the figure and alias matching: SMAD2, SMAD3, SERPINE1, SMAD4, TP53

Caption: Schematic diagram diagram of the proposed proposed molecular molecular mechanisms mechanisms by which aberrant aberrant elevation elevation of GDF8 impairs impairs granulosagranulosa-lutein lutein cell cell glucose glucose metabolismmetabolismNormally, the GDF8 expression is decreased after LH surge and maintained at a low level in follicular fluid to guarantee the successful ovulation. However, aberrantly increased GDF8 is present in PCOS women with IR during ovulation and impairs the granulosa cell glucose metabolism by increasing the production of SERPINE1, which leads to the defect of oocyte development and consequently causes ovulation disorder in PCOS women. GDF8 acts on hGL cells by binding to type I receptor ALK5 and activating the downstream SMAD2/3-SMAD4 signaling pathway, with an attempt to regulate SERPINE1 expression. Additionally, TP53 interacts with SMAD2/3-SMAD4 complex and mediates GDF8-induced upregulation of SERPINE1 in granulosa cells. hGL: human granulosa-lutein; ALK5: , transforming growth factor β receptor 1; hGL, human granulosa-lutein.
